Charged-SER-tRNAs (cpd26705) in ModelSEED biochemistry

formula C31H39N12O23P3R, charge -3; SMILES *OP(=O)([O-])OC[C@H]1O[C@@H](n2ccc(N)nc2=O)[C@H](O)[C@@H]1OP(=O)([O-])OC[C@H]1O[C@@H](n2ccc(N)nc2=O)[C@H](O)[C@@H]1OP(=O)([O-])OC[C@H]1O[C@@H](n2cnc3c(N)ncnc32)[C@H](O)[C@@H]1OC(=O)[C@@H](N)CO

Synonyms: an L-seryl-[tRNAser]

MetaCyc Charged-SER-tRNAs

Formed in:
- ATP + L-Serine + SER-tRNAs <=> PPi + AMP + 2 H+ + Charged-SER-tRNAs (rxn27105, EC 6.1.1.11)
Consumed in:
- H+ + UDP-N-acetylmuramoyl-L-alanyl-D-glutamyl-N6-(L-alanyl)-L-lysyl-D- alanyl-D-alanine + Charged-SER-tRNAs <=> UDP-N-acetylmuramoyl-L-alanyl-D-glutamyl-N6-(L-alanyl-L-seryl)-L-lysyl-D-alanyl-D-alanine + SER-tRNAs (rxn21626, EC 2.3.2.-)